Estradiol (cpd00702) in ModelSEED biochemistry

formula C18H24O2, charge 0, mass 272.0; SMILES C[C@]12CC[C@@H]3c4ccc(O)cc4CC[C@H]3[C@@H]1CC[C@@H]2O; InChIKey VOXZDWNPVJITMN-ZBRFXRBCSA-N

Synonyms: (17beta)-estra-1,3,5(10)-triene-3,17-diol; 17beta oestradiol; 17beta-estra-1,3,5(10)-triene-3,17-diol; 17beta-estradiol; 17beta-oestradiol; Estradiol-17beta; beta-Estradiol; beta-estradiol

KEGG C00951; MetaCyc CPD-352; ChEBI 16469; BiGG estradiol

Formed in:
- 19-Oxotestosterone => Formate + Estradiol (rxn06311, EC 1.14.14.1)
- O2 + 19-Oxotestosterone + Reduced-Flavoproteins <=> H2O + Formate + 2 H+ + Estradiol + Oxidized-Flavoproteins (rxn26979, EC 1.14.14.1)
- 3 O2 + Testosterone + 3 Reduced flavoprotein <=> 4 H2O + Formate + Estradiol + 3 Oxidized flavoprotein (rxn40291)
- 3 O2 + Testosterone + 3 Reduced flavin <=> 4 H2O + Formate + 4 H+ + Estradiol + 3 Flavin (rxn44135, EC 1.14.14.14)
- O2 + 19-Oxotestosterone + Reduced flavin <=> H2O + Formate + 2 H+ + Estradiol + Flavin (rxn48501)
- O2 + 19-Oxotestosterone + reduced [NADPH--hemoprotein reductase] <=> H2O + Formate + 2 H+ + Estradiol + oxidized [NADPH--hemoprotein reductase] (rxn50771)
- 3 O2 + Testosterone + 3 reduced [NADPH--hemoprotein reductase] <=> 4 H2O + Formate + 4 H+ + Estradiol + 3 oxidized [NADPH--hemoprotein reductase] (rxn50772)
Consumed in:
- 3-phosphoadenylylsulfate + Estradiol <=> Adenosine 3-5-bisphosphate + H+ + Estradiol-17beta 3-sulfate (rxn00385, EC 2.8.2.15)
- NAD + Estradiol <=> NADH + H+ + Estrone (rxn01692, EC 1.1.1.51, 1.1.1.62)
- NADP + Estradiol <=> NADPH + H+ + Estrone (rxn01693, EC 1.1.1.51, 1.1.1.62)
- NADH + O2 + H+ + Estradiol => H2O + NAD + 2-OH-Estradiol (rxn02214, EC 1.14.14.1)
- NADPH + O2 + H+ + Estradiol => H2O + NADP + Estriol (rxn02215, EC 1.14.14.1)
- NADPH + O2 + H+ + Estradiol => H2O + NADP + 2-OH-Estradiol (rxn02216, EC 1.14.14.1)
- UDPglucuronate + Estradiol => UDP + H+ + Estradiol-17beta 3-glucuronide (rxn02217, EC 2.4.1.17)
- O2 + Estradiol + AH2 <=> H2O + 6beta-Hydroxyestradiol-17beta + A (rxn06310, EC 1.14.99.11)
- H2O + Formate + Estradiol + Oxidized flavoprotein <=> O2 + Reduced flavoprotein + 19-Oxotestosterone (rxn11975, EC 1.14.14.1)
- Estradiol + NAD-P-OR-NOP <=> H+ + Estrone + NADH-P-OR-NOP (rxn19675, EC 1.1.1.62)
- O2 + Estradiol + Donor-H2 <=> H2O + 6beta-Hydroxyestradiol-17beta + Acceptor (rxn19679, EC 1.14.99.11)
- UDPglucuronate + Estradiol <=> UDP + H+ + Glucuronosylestradiol (rxn44223)
- O2 + 2 H+ + Estradiol + Donor-H2 <=> H2O + 6beta-Hydroxyestradiol-17beta + Sulfur-Acceptors (rxn49260)
- Estradiol + Sulfur-Acceptors <=> 2 H+ + Estrone + Donor-H2 (rxn51509)
- O2 + Estradiol + reduced [NADPH--hemoprotein reductase] <=> H2O + H+ + 2-OH-Estradiol + oxidized [NADPH--hemoprotein reductase] (rxn52421)
- O2 + Estradiol + reduced [NADPH--hemoprotein reductase] <=> H2O + H+ + 6beta-Hydroxyestradiol-17beta + oxidized [NADPH--hemoprotein reductase] (rxn52422)
- O2 + Estradiol + reduced [NADPH--hemoprotein reductase] <=> H2O + H+ + 15alpha-hydroxy-17beta-estradiol + oxidized [NADPH--hemoprotein reductase] (rxn52433)
- O2 + Estradiol + reduced [NADPH--hemoprotein reductase] <=> H2O + H+ + 4-OH-Estradiol + oxidized [NADPH--hemoprotein reductase] (rxn52434)
- O2 + Estradiol + reduced [NADPH--hemoprotein reductase] <=> H2O + H+ + 6alpha-hydroxy-17beta-estradiol + oxidized [NADPH--hemoprotein reductase] (rxn52435)
- O2 + Estradiol + reduced [NADPH--hemoprotein reductase] <=> H2O + H+ + 7alpha-hydroxy-17beta-estradiol + oxidized [NADPH--hemoprotein reductase] (rxn52436)
- O2 + Estradiol + reduced [NADPH--hemoprotein reductase] <=> H2O + H+ + Estriol + oxidized [NADPH--hemoprotein reductase] (rxn52447)
- O2 + Estradiol + reduced [NADPH--hemoprotein reductase] <=> H2O + H+ + 16beta,17beta-estriol + oxidized [NADPH--hemoprotein reductase] (rxn52448)